iECABU_c1320: Transport, Outer Membrane Porin (part 2 of 2)
Organism: Escherichia coli ABU 83972
271 reactions and 6 genes.

135. Hydrogen transport via diffusion (extracellular to periplasm)
   Hydrogen [extracellular space] <-> Hydrogen [periplasm]
   Genes: phoE or ompF or ompN or ECABU_c25510

136. GMP transport via diffusion (extracellular to periplasm)
   GMP [extracellular space] <-> GMP [periplasm]
   Genes: ompN or ECABU_c25510 or phoE or ompF

137. L-glutamine transport via diffusion (extracellular to periplasm)
   L-Glutamine [extracellular space] <-> L-Glutamine [periplasm]
   Genes: phoE or ompF or ompN or ECABU_c25510

138. 3-hydroxycinnamic acid transport via diffusion (extracellular to periplasm)
   3-hydroxycinnamic acid [extracellular space] <-> 3-hydroxycinnamic acid [periplasm]
   Genes: phoE or ompF or ompN or ECABU_c25510

139. Guanosine transport via diffusion (extracellular to periplasm)
   Guanosine [extracellular space] <-> Guanosine [periplasm]
   Genes: phoE or ompF or ompN or ECABU_c25510

140. Glutathione (ox) transport via diffusion (extracellular to periplasm)
   Oxidized glutathione [extracellular space] <-> Oxidized glutathione [periplasm]
   Genes: phoE or ompF or ompN or ECABU_c25510

141. Mercury (Hg+2) transport via diffusion (extracellular to periplasm)
   Mercury charged 2 [extracellular space] <-> Mercury charged 2 [periplasm]
   Genes: phoE or ompF or ompN or ECABU_c25510

142. Glutathione transport via diffusion (extracellular to periplasm)
   Reduced glutathione [extracellular space] <-> Reduced glutathione [periplasm]
   Genes: phoE or ompF or ompN or ECABU_c25510

143. L-histidine transport via diffusion (extracellular to periplasm)
   L-Histidine [extracellular space] <-> L-Histidine [periplasm]
   Genes: phoE or ompF or ompN or ECABU_c25510

144. L-homoserine transport via diffusion (extracellular to periplasm)
   L-Homoserine [extracellular space] <-> L-Homoserine [periplasm]
   Genes: phoE or ompF or ompN or ECABU_c25510

145. IMP transport via diffusion (extracellular to periplasm)
   IMP [extracellular space] <-> IMP [periplasm]
   Genes: phoE or ompF or ompN or ECABU_c25510

146. Indole transport via diffusion (extracellular to periplasm)
   Indole [extracellular space] <-> Indole [periplasm]
   Genes: phoE or ompF or ompN or ECABU_c25510

147. 3-(3-hydroxyphenyl)propionate transport via diffusion (extracellular to periplasm)
   3-(3-hydroxy-phenyl)propionate [extracellular space] <-> 3-(3-hydroxy-phenyl)propionate [periplasm]
   Genes: ompF or ompN or ECABU_c25510 or phoE

148. Inositol transport via diffusion (extracellular to periplasm)
   Myo-Inositol [extracellular space] <-> Myo-Inositol [periplasm]
   Genes: phoE or ompF or ompN or ECABU_c25510

149. Hexanoate transport via diffusion (extracellular to periplasm)
   Hexanoate (n-C6:0) [extracellular space] <-> Hexanoate (n-C6:0) [periplasm]
   Genes: ECABU_c25510 or phoE or ompF or ompN

150. Isethionate transport via diffusion (extracellular to periplasm)
   Isethionic acid [extracellular space] <-> Isethionic acid [periplasm]
   Genes: phoE or ompF or ompN or ECABU_c25510

151. Hypoxanthine transport via diffusion (extracellular to periplasm)
   Hypoxanthine [extracellular space] <-> Hypoxanthine [periplasm]
   Genes: phoE or ompF or ompN or ECABU_c25510

152. Proton transport via diffusion (extracellular to periplasm)
   H+ [extracellular space] <-> H+ [periplasm]
   Genes: ompF or ompN or ECABU_c25510 or phoE

153. Potassium transport via diffusion (extracellular to periplasm)
   Potassium [extracellular space] <-> Potassium [periplasm]
   Genes: phoE or ompF or ompN or ECABU_c25510

154. L-lactate transport via diffusion (extracellular to periplasm)
   L-Lactate [extracellular space] <-> L-Lactate [periplasm]
   Genes: ompF or ompN or ECABU_c25510 or phoE

155. L-idonate transport via diffusion (extracellular to periplasm)
   L-Idonate [extracellular space] <-> L-Idonate [periplasm]
   Genes: phoE or ompF or ompN or ECABU_c25510

156. L-glutamate transport via diffusion (extracellular to periplasm)
   L-Glutamate [extracellular space] <-> L-Glutamate [periplasm]
   Genes: phoE or ompF or ompN or ECABU_c25510

157. L-alanyl-D-glutamate transport via diffusion (extracellular to periplasm)
   L-alanine-D-glutamate [extracellular space] <-> L-alanine-D-glutamate [periplasm]
   Genes: ECABU_c25510 or ompN or phoE or ompF

158. L-isoleucine transport via diffusion (extracellular to periplasm)
   L-Isoleucine [extracellular space] <-> L-Isoleucine [periplasm]
   Genes: phoE or ompF or ompN or ECABU_c25510

159. L-alanyl-L-glutamate transport via diffusion (extracellular to periplasm)
   L-alanine-L-glutamate [extracellular space] <-> L-alanine-L-glutamate [periplasm]
   Genes: ECABU_c25510 or ompN or phoE or ompF

160. Glyceraldehyde transport via diffusion (extracellular to periplasm)
   D-Glyceraldehyde [extracellular space] <-> D-Glyceraldehyde [periplasm]
   Genes: phoE or ompF or ompN or ECABU_c25510

161. Lactose transport via diffusion (extracellular to periplasm)
   Lactose [extracellular space] <-> Lactose [periplasm]
   Genes: phoE or ompF or ompN or ECABU_c25510

162. L-leucine transport via diffusion (extracellular to periplasm)
   L-Leucine [extracellular space] <-> L-Leucine [periplasm]
   Genes: phoE or ompF or ompN or ECABU_c25510

163. Glycine betaine transport via diffusion (extracellular to periplasm)
   Glycine betaine [extracellular space] <-> Glycine betaine [periplasm]
   Genes: phoE or ompF or ompN or ECABU_c25510

164. Lipoate transport via diffusion (extracellular to periplasm)
   Lipoate [extracellular space] <-> Lipoate [periplasm]
   Genes: ompN or ECABU_c25510 or ompF or phoE

165. Glycerol-2-phosphate transport via diffusion (extracellular to periplasm)
   Glycerol 2-phosphate [extracellular space] <-> Glycerol 2-phosphate [periplasm]
   Genes: ECABU_c25510 or phoE or ompF or ompN

166. L-lysine transport via diffusion (extracellular to periplasm)
   L-Lysine [extracellular space] <-> L-Lysine [periplasm]
   Genes: phoE or ompF or ompN or ECABU_c25510

167. L-Lyxose transport via diffusion (extracellular to periplasm)
   L-Lyxose [extracellular space] <-> L-Lyxose [periplasm]
   Genes: phoE or ompF or ompN or ECABU_c25510

168. D-Malate transport via diffusion (extracellular to periplasm)
   D-Malate [extracellular space] <-> D-Malate [periplasm]
   Genes: ECABU_c25510 or ompN or phoE or ompF

169. Glycerol-3-phosphate transport via diffusion (extracellular to periplasm)
   Glycerol 3-phosphate [extracellular space] <-> Glycerol 3-phosphate [periplasm]
   Genes: phoE or ompF or ompN or ECABU_c25510

170. D-glycerate transport via diffusion (extracellular to periplasm)
   (R)-Glycerate [extracellular space] <-> (R)-Glycerate [periplasm]
   Genes: phoE or ompF or ompN or ECABU_c25510

171. Malate transport via diffusion (extracellular to periplasm)
   L-Malate [extracellular space] <-> L-Malate [periplasm]
   Genes: phoE or ompF or ompN or ECABU_c25510

172. L-methionine transport via diffusion (extracellular to periplasm)
   L-Methionine [extracellular space] <-> L-Methionine [periplasm]
   Genes: phoE or ompF or ompN or ECABU_c25510

173. Mannose 6-phosphate transport via diffusion (extracellular to periplasm)
   D-Mannose 6-phosphate [extracellular space] <-> D-Mannose 6-phosphate [periplasm]
   Genes: phoE or ompF or ompN or ECABU_c25510

174. 2-O-alpha-mannosyl-D-glycerate transport via diffusion (extracellular to periplasm)
   2(alpha-D-Mannosyl)-D-glycerate [extracellular space] <-> 2(alpha-D-Mannosyl)-D-glycerate [periplasm]
   Genes: phoE or ompF or ompN or ECABU_c25510

175. Magnesium (Mg+2) transport via diffusion (extracellular to periplasm)
   Magnesium [extracellular space] <-> Magnesium [periplasm]
   Genes: phoE or ompF or ompN or ECABU_c25510

176. D-mannose transport via diffusion (extracellular to periplasm)
   D-Mannose [extracellular space] <-> D-Mannose [periplasm]
   Genes: phoE or ompF or ompN or ECABU_c25510

177. Minocycline transport via diffusion (extracellular to periplasm)
   Minocycline [extracellular space] <-> Minocycline [periplasm]
   Genes: ompN or ECABU_c25510 or ompF or phoE

178. S-methyl-L-methionine transport via diffusion (extracellular to periplasm)
   S-Methyl-L-methionine [extracellular space] <-> S-Methyl-L-methionine [periplasm]
   Genes: phoE or ompF or ompN or ECABU_c25510

179. Melibiose transport via diffusion (extracellular to periplasm)
   Melibiose [extracellular space] <-> Melibiose [periplasm]
   Genes: phoE or ompF or ompN or ECABU_c25510

180. Methanol transport via diffusion (extracellular to periplasm)
   Methanol [extracellular space] <-> Methanol [periplasm]
   Genes: ompN or ompF or ECABU_c25510 or phoE

181. Glycolate transport via diffusion (extracellular to periplasm)
   Glycolate [extracellular space] <-> Glycolate [periplasm]
   Genes: phoE or ompF or ompN or ECABU_c25510

182. Mannitol transport via diffusion (extracellular to periplasm)
   D-Mannitol [extracellular space] <-> D-Mannitol [periplasm]
   Genes: phoE or ompF or ompN or ECABU_c25510

183. Manganese (Mn+2) transport via diffusion (extracellular to periplasm)
   Manganese [extracellular space] <-> Manganese [periplasm]
   Genes: phoE or ompF or ompN or ECABU_c25510

184. D-methionine transport via diffusion (extracellular to periplasm)
   D-Methionine [extracellular space] <-> D-Methionine [periplasm]
   Genes: phoE or ompF or ompN or ECABU_c25510

185. L-methionine S-oxide diffusion (extracellular)
   L-Methionine Sulfoxide [extracellular space] <-> L-Methionine Sulfoxide [periplasm]
   Genes: phoE or ompF or ompN or ECABU_c25510

186. Molybdate transport via diffusion (extracellular to periplasm)
   Molybdate [extracellular space] <-> Molybdate [periplasm]
   Genes: phoE or ompF or ompN or ECABU_c25510

187. L-methionine R-oxide diffusion (extracellular)
   L-methionine-R-sulfoxide [extracellular space] <-> L-methionine-R-sulfoxide [periplasm]
   Genes: phoE or ompF or ompN or ECABU_c25510

188. Methanesulfonate transport via diffusion (extracellular to periplasm)
   Methanesulfonate [extracellular space] <-> Methanesulfonate [periplasm]
   Genes: phoE or ompF or ompN or ECABU_c25510

189. Nitrious oxide transport via diffusion (extracellular to periplasm)
   Nitrous oxide [extracellular space] <-> Nitrous oxide [periplasm]
   Genes: phoE or ompF or ompN or ECABU_c25510

190. Nicotinic acid transport via diffusion (extracellular to periplasm)
   Nicotinate [extracellular space] <-> Nicotinate [periplasm]
   Genes: phoE or ompF or ompN or ECABU_c25510

191. Ammonia transport via diffusion (extracellular to periplasm)
   Ammonium [extracellular space] <-> Ammonium [periplasm]
   Genes: phoE or ompF or ompN or ECABU_c25510

192. Sodium transport via diffusion (extracellular to periplasm)
   Sodium [extracellular space] <-> Sodium [periplasm]
   Genes: phoE or ompF or ompN or ECABU_c25510

193. Superoxide anion transport via diffusion (extracellular to periplasm)
   Superoxide anion [extracellular space] <-> Superoxide anion [periplasm]
   Genes: ompN or ECABU_c25510 or phoE or ompF

194. Oxygen transport via diffusion (extracellular to periplasm)
   O2 [extracellular space] <-> O2 [periplasm]
   Genes: phoE or ompF or ompN or ECABU_c25510

195. Nickel transport via diffusion (extracellular to periplasm)
   Nickel [extracellular space] <-> Nickel [periplasm]
   Genes: phoE or ompF or ompN or ECABU_c25510

196. Octanoate transport via diffusion (extracellular to periplasm)
   Octanoate (n-C8:0) [extracellular space] <-> Octanoate (n-C8:0) [periplasm]
   Genes: phoE or ompF or ompN or ECABU_c25510

197. Ornithine transport via diffusion (extracellular to periplasm)
   Ornithine [extracellular space] <-> Ornithine [periplasm]
   Genes: phoE or ompF or ompN or ECABU_c25510

198. Orotate transport via diffusion (extracellular to periplasm)
   Orotate [extracellular space] <-> Orotate [periplasm]
   Genes: ECABU_c25510 or ompN or ompF or phoE

199. Phenethylamine transport via diffusion (extracellular to periplasm)
   Phenethylamine [extracellular space] <-> Phenethylamine [periplasm]
   Genes: phoE or ompF or ompN or ECABU_c25510

200. Phenethylacetaldehyde transport via diffusion (extracellular to periplasm)
   Phenylacetaldehyde [extracellular space] <-> Phenylacetaldehyde [periplasm]
   Genes: phoE or ompF or ompN or ECABU_c25510

201. NMN transport via diffusion (extracellular to periplasm)
   NMN [extracellular space] <-> NMN [periplasm]
   Genes: phoE or ompF or ompN or ECABU_c25510

202. Nitrite transport via diffusion (extracellular to periplasm)
   Nitrite [extracellular space] <-> Nitrite [periplasm]
   Genes: phoE or ompF or ompN or ECABU_c25510

203. L-phenylalanine transport via diffusion (extracellular to periplasm)
   L-Phenylalanine [extracellular space] <-> L-Phenylalanine [periplasm]
   Genes: phoE or ompF or ompN or ECABU_c25510

204. Phosphate transport via diffusion (extracellular to periplasm)
   Phosphate [extracellular space] <-> Phosphate [periplasm]
   Genes: phoE or ompF or ompN or ECABU_c25510

205. Pantothenate transport via diffusion (extracellular to periplasm)
   (R)-Pantothenate [extracellular space] <-> (R)-Pantothenate [periplasm]
   Genes: phoE or ompF or ompN or ECABU_c25510

206. Propanal transport via diffusion (extracellular to periplasm)
   Propanal [extracellular space] <-> Propanal [periplasm]
   Genes: phoE or ompF or ompN or ECABU_c25510

207. Propionate transport via diffusion
   Propionate (n-C3:0) [extracellular space] <-> Propionate (n-C3:0) [periplasm]
   Genes: ompN or ompF or ECABU_c25510 or phoE

208. Nitrate transport via diffusion (extracellular to periplasm)
   Nitrate [extracellular space] <-> Nitrate [periplasm]
   Genes: ompN or phoE or ompF or ECABU_c25510

209. 3-phenylpropionate transport via diffusion (extracellular to periplasm)
   Phenylpropanoate [extracellular space] <-> Phenylpropanoate [periplasm]
   Genes: phoE or ompF or ompN or ECABU_c25510

210. Phosphonate transport via diffusion (extracellular to periplasm)
   Phosphonate [extracellular space] <-> Phosphonate [periplasm]
   Genes: phoE or ompF or ompN or ECABU_c25510

211. Psicoselysine transporter via diffusion (extracellular)
   Psicoselysine [extracellular space] <-> Psicoselysine [periplasm]
   Genes: ECABU_c25510 or ompN or phoE or ompF

212. L-Prolinylglycine transport via diffusion (extracellular to periplasm)
   L-Prolinylglycine [extracellular space] <-> L-Prolinylglycine [periplasm]
   Genes: phoE or ompF or ompN or ECABU_c25510

213. Nitric oxide transport via diffusion (extracellular to periplasm)
   Nitric oxide [extracellular space] <-> Nitric oxide [periplasm]
   Genes: phoE or ompF or ompN or ECABU_c25510

214. L-proline transport via diffusion (extracellular to periplasm)
   L-Proline [extracellular space] <-> L-Proline [periplasm]
   Genes: ompN or ECABU_c25510 or phoE or ompF

215. Phospho-L-serine transport via diffusion (extracellular to periplasm)
   O-Phospho-L-serine [extracellular space] <-> O-Phospho-L-serine [periplasm]
   Genes: phoE or ompF or ompN or ECABU_c25510

216. Quinate transport via diffusion (extracellular to periplasm)
   Quinate [extracellular space] <-> Quinate [periplasm]
   Genes: ECABU_c25510 or ompN or phoE or ompF

217. Ribose 5-phosphate transport via diffusion (extracellular to periplasm)
   Alpha-D-Ribose 5-phosphate [extracellular space] <-> Alpha-D-Ribose 5-phosphate [periplasm]
   Genes: phoE or ompF or ompN or ECABU_c25510

218. Putrescine transport via diffusion (extracellular to periplasm)
   Putrescine [extracellular space] <-> Putrescine [periplasm]
   Genes: phoE or ompF or ompN or ECABU_c25510

219. Ribose transport via diffusion (extracellular to periplasm)
   D-Ribose [extracellular space] <-> D-Ribose [periplasm]
   Genes: phoE or ompF or ompN or ECABU_c25510

220. Pyridoxamine transport via diffusion (extracellular)
   Pyridoxamine [extracellular space] <-> Pyridoxamine [periplasm]
   Genes: ECABU_c25510 or ompF or ompN or phoE

221. L-rhamnose transport via diffusion (extracellular to periplasm)
   L-Rhamnose [extracellular space] <-> L-Rhamnose [periplasm]
   Genes: ECABU_c25510 or phoE or ompF or ompN

222. Pyridoxine transport via diffusion (extracellular)
   Pyridoxine [extracellular space] <-> Pyridoxine [periplasm]
   Genes: ECABU_c25510 or ompF or ompN or phoE

223. Pyridoxal transport via diffusion (extracellular)
   Pyridoxal [extracellular space] <-> Pyridoxal [periplasm]
   Genes: ECABU_c25510 or ompF or ompN or phoE

224. Pyruvate transport via diffusion (extracellular to periplasm)
   Pyruvate [extracellular space] <-> Pyruvate [periplasm]
   Genes: phoE or ompF or ompN or ECABU_c25510

225. Shikimate transport via diffusion (extracellular to periplasm)
   Shikimate [extracellular space] <-> Shikimate [periplasm]
   Genes: phoE or ompF or ompN or ECABU_c25510

226. Selenite transport via diffusion (extracellular to periplasm)
   Selenite [extracellular space] <-> Selenite [periplasm]
   Genes: ompN or ompF or ECABU_c25510 or phoE

227. SO2 transport via diffusion (extracellular to periplasm)
   Sulfur dioxide [extracellular space] <-> Sulfur dioxide [periplasm]
   Genes: phoE or ompF or ompN or ECABU_c25510

228. D-sorbitol transport via diffusion (extracellular to periplasm)
   D-Sorbitol [extracellular space] <-> D-Sorbitol [periplasm]
   Genes: phoE or ompF or ompN or ECABU_c25510

229. Sulfite transport via diffusion (extracellular to periplasm)
   Sulfite [extracellular space] <-> Sulfite [periplasm]
   Genes: phoE or ompF or ompN or ECABU_c25510

230. Sulfate transport via diffusion (extracellular to periplasm)
   Sulfate [extracellular space] <-> Sulfate [periplasm]
   Genes: phoE or ompF or ompN or ECABU_c25510

231. Spermidine transport via diffusion (extracellular to periplasm)
   Spermidine [extracellular space] <-> Spermidine [periplasm]
   Genes: phoE or ompF or ompN or ECABU_c25510

232. Selenate transport via diffusion (extracellular to periplasm)
   Selenate [extracellular space] <-> Selenate [periplasm]
   Genes: ompN or ompF or ECABU_c25510 or phoE

233. D-tartrate transport via diffusion (extracellular to periplasm)
   D-tartrate [extracellular space] <-> D-tartrate [periplasm]
   Genes: ompN or ECABU_c25510 or phoE or ompF

234. Succinate transport via diffusion (extracellular to periplasm)
   Succinate [extracellular space] <-> Succinate [periplasm]
   Genes: phoE or ompF or ompN or ECABU_c25510

235. L-serine transport via diffusion (extracellular to periplasm)
   L-Serine [extracellular space] <-> L-Serine [periplasm]
   Genes: phoE or ompF or ompN or ECABU_c25510

236. Sucrose transport transport via diffusion (extracellular to periplasm)
   Sucrose [extracellular space] <-> Sucrose [periplasm]
   Genes: phoE or ompF or ompN or ECABU_c25510

237. Tartrate transport via diffusion (extracellular to periplasm)
   L-tartrate [extracellular space] <-> L-tartrate [periplasm]
   Genes: phoE or ompF or ompN or ECABU_c25510

238. Sulfoaceate transport via diffusion (extracellular to periplasm)
   Sulfoacetate [extracellular space] <-> Sulfoacetate [periplasm]
   Genes: ompN or ECABU_c25510 or phoE or ompF

239. Trimethylamine N-oxide transport via diffusion (extracellular to periplasm)
   Trimethylamine N-oxide [extracellular space] <-> Trimethylamine N-oxide [periplasm]
   Genes: phoE or ompF or ompN or ECABU_c25510

240. Trimethylamine transport via diffusion (extracellular to periplasm)
   Trimethylamine [extracellular space] <-> Trimethylamine [periplasm]
   Genes: phoE or ompF or ompN or ECABU_c25510

241. UDP-N-acetyl-D-glucosamine transport via diffusion (extracellular to periplasm)
   UDP-N-acetyl-D-glucosamine [extracellular space] <-> UDP-N-acetyl-D-glucosamine [periplasm]
   Genes: phoE or ompF or ompN or ECABU_c25510

242. Taurine transport via diffusion (extracellular to periplasm)
   Taurine [extracellular space] <-> Taurine [periplasm]
   Genes: phoE or ompF or ompN or ECABU_c25510

243. Trehalose transport via diffusion (extracellular to periplasm)
   Trehalose [extracellular space] <-> Trehalose [periplasm]
   Genes: phoE or ompF or ompN or ECABU_c25510

244. Thiocyanate transport via diffusion (extracellular to periplasm)
   Thiocyanate [extracellular space] <-> Thiocyanate [periplasm]
   Genes: phoE or ompF or ompN or ECABU_c25510

245. L-tryptophan transport via diffusion (extracellular to periplasm)
   L-Tryptophan [extracellular space] <-> L-Tryptophan [periplasm]
   Genes: phoE or ompF or ompN or ECABU_c25510

246. UDP-N-acetyl-D-galactosamine transport via diffusion (extracellular to periplasm)
   UDP-N-acetyl-D-galactosamine [extracellular space] <-> UDP-N-acetyl-D-galactosamine [periplasm]
   Genes: phoE or ompF or ompN or ECABU_c25510

247. Thiosulfate transport via diffusion (extracellular to periplasm)
   Thiosulfate [extracellular space] <-> Thiosulfate [periplasm]
   Genes: phoE or ompF or ompN or ECABU_c25510

248. UDPgalactose transport via diffusion (extracellular to periplasm)
   UDPgalactose [extracellular space] <-> UDPgalactose [periplasm]
   Genes: phoE or ompF or ompN or ECABU_c25510

249. UDP-D-glucuronate transport via diffusion (extracellular to periplasm)
   UDP-D-glucuronate [extracellular space] <-> UDP-D-glucuronate [periplasm]
   Genes: phoE or ompF or ompN or ECABU_c25510

250. UDPglucose transport via diffusion (extracellular to periplasm)
   UDPglucose [extracellular space] <-> UDPglucose [periplasm]
   Genes: phoE or ompF or ompN or ECABU_c25510

251. Tetracycline transport via diffusion (extracellular to periplasm)
   Tetracycline [extracellular space] <-> Tetracycline [periplasm]
   Genes: ompN or ECABU_c25510 or ompF or phoE

252. Tungstate transport via diffusion (extracellular to periplasm)
   Tungstate [extracellular space] <-> Tungstate [periplasm]
   Genes: ECABU_c25510 or ompN or phoE or ompF

253. Tyramine transport via diffusion (extracellular to periplasm)
   Tyramine [extracellular space] <-> Tyramine [periplasm]
   Genes: phoE or ompF or ompN or ECABU_c25510

254. Phopho-L-tyrosine transport via diffusion (extracellular to periplasm)
   Phosphotyrosine [extracellular space] <-> Phosphotyrosine [periplasm]
   Genes: ECABU_c25510 or phoE or ompF or ompN

255. L-tyrosine transport via diffusion (extracellular to periplasm)
   L-Tyrosine [extracellular space] <-> L-Tyrosine [periplasm]
   Genes: phoE or ompF or ompN or ECABU_c25510

256. UMP transport via diffusion (extracellular to periplasm)
   UMP [extracellular space] <-> UMP [periplasm]
   Genes: ompF or ompN or ECABU_c25510 or phoE

257. L-valine transport via diffusion (extracellular to periplasm)
   L-Valine [extracellular space] <-> L-Valine [periplasm]
   Genes: phoE or ompF or ompN or ECABU_c25510

258. Uracil transport via diffusion (extracellular to periplasm)
   Uracil [extracellular space] <-> Uracil [periplasm]
   Genes: phoE or ompF or ompN or ECABU_c25510

259. Urea transport via diffusion (extracellular to periplasm)
   Urea [extracellular space] <-> Urea [periplasm]
   Genes: phoE or ompF or ompN or ECABU_c25510

260. Xanthine transport via diffusion (extracellular to periplasm)
   Xanthine [extracellular space] <-> Xanthine [periplasm]
   Genes: phoE or ompF or ompN or ECABU_c25510

261. XMP transport via diffusion (extracellular to periplasm)
   Xanthosine 5'-phosphate [extracellular space] <-> Xanthosine 5'-phosphate [periplasm]
   Genes: phoE or ompF or ompN or ECABU_c25510

262. Xanthosine transport via diffusion (extracellular to periplasm)
   Xanthosine [extracellular space] <-> Xanthosine [periplasm]
   Genes: phoE or ompF or ompN or ECABU_c25510

263. L-xylulose transport via diffusion (extracellular to periplasm)
   L-Xylulose [extracellular space] <-> L-Xylulose [periplasm]
   Genes: phoE or ompF or ompN or ECABU_c25510

264. D-xylose transport via diffusion (extracellular to periplasm)
   D-Xylose [extracellular space] <-> D-Xylose [periplasm]
   Genes: phoE or ompF or ompN or ECABU_c25510

265. Zinc (Zn+2) transport via diffusion (extracellular to periplasm)
   Zinc [extracellular space] <-> Zinc [periplasm]
   Genes: phoE or ompF or ompN or ECABU_c25510

266. Thymidine transport via diffusion (extracellular to periplasm)
   Thymidine [extracellular space] <-> Thymidine [periplasm]
   Genes: phoE or ompF or ompN or ECABU_c25510

267. Thiamine transport via diffusion (extracellular to periplasm)
   Thiamin [extracellular space] <-> Thiamin [periplasm]
   Genes: phoE or ompF or ompN or ECABU_c25510

268. Phospho-L-threonine transport via diffusion (extracellular to periplasm)
   L-Threonine O-3-phosphate [extracellular space] <-> L-Threonine O-3-phosphate [periplasm]
   Genes: phoE or ompF or ompN or ECABU_c25510

269. L-threonine transport via diffusion (extracellular to periplasm)
   L-Threonine [extracellular space] <-> L-Threonine [periplasm]
   Genes: phoE or ompF or ompN or ECABU_c25510

270. Thymine transport via diffusion (extracellular to periplasm)
   Thymine [extracellular space] <-> Thymine [periplasm]
   Genes: ompF or ompN or ECABU_c25510 or phoE

271. D-arabinose transport via diffusion (extracellular to periplasm)
   D Arabinose [extracellular space] <-> D Arabinose [periplasm]
   Genes: phoE or ompF or ompN or ECABU_c25510